Organism: Psilocybe cubensis CBS 102434
Core enzymes: none

Genes, in cluster order
- psiR (ASU62243.1; 358 aa, -): transcription factor PsiR
- psiT1 (Psicub_002388; Psicub:CDS_7674; 548 aa, +): major facilitator superfamily transporter PsiT1
- psiK (Psicub_002398; Psicub:CDS_7675; 362 aa, +): phosphotransferase PsiK
- psiH (ASU62246.1; 508 aa, +): cytochrome P450 monooxygenase PsiH
- psiT2 (ASU62245.1; 523 aa, -): major facilitator superfamily transporter PsiT2
- psiM (Psicub_002399; Psicub:CDS_7678; 309 aa, -): methyltransferase PsiM
- psiD (Psicub_002410; Psicub:CDS_7679; 439 aa, -): decarboxylase PsiD

References: PMID 28763571, doi:10.1002/anie.201705489

The cluster makes psilocybin (FunBGCs FBGC00409).